Text mining of the figure suggests these Homo sapiens genes: TRIM32, TBK1, IRF3, OAS1

Caption: Proposed model for SVV restriction by the antiviral effects of TRIM32. TRIM32 restricts SVV replication that is degraded and cleaved during virus infection. Specifically, SVV 3Cpro induces the degradation and cleavage of TRIM32. TRIM32 restricts SVV replication by selectively targeting viral VP3 protein for ubiquitination and proteasomal degradation. 3Cpro-mediated the cleavage products of TRIM32 lost their antiviral activity. Additionally, the cleaved TRIM32 products attenuate its function in the ubiquitination and degradation of viral VP3, as well as in the type I IFN signaling pathway. The study shows that SVV employs diverse strategies to evade the host’s innate immune responses
Paper: Seneca Valley virus 3C protease targets TRIM32 for cleavage to antagonize its antiviral effects. Jingjing Yang, et al. J Virol. 2025 Sep;99(9). PMC12455967, F8
Pathway figure: SVV restriction by the antiviral effects of TRIM32
